# NRCAM
Organism: Gallus gallus

Receptors in cell-cell communication lists:
CNTN2 (Contactin-2): listed by ConnectomeDB2025; PMID 1720120
NFASC (Neurofascin): listed by ConnectomeDB2025; inferred from the human pair; PMID 11728309